Pathway figure: CaSR structure and activation mechanism
Paper: Research progress on cellular behavior of CaSR in cardiovascular diseases. Xinyu Liu, et al. Front Immunol. 2025;16(NA). PMC12588855, F1

Caption: CaSR structure and activation mechanism. The interaction between the extracellular domain of the CaSR, known as the “Venus flytrap,” and calcium ions initiates receptor activation. This activation leads to conformational changes that trigger downstream signaling pathways. Calhex231, a well-characterized inhibitor of CaSR, can prevent this activation process. This figure provides a comprehensive overview of the CaSR activation mechanism and its role in regulating intracellular calcium levels through multiple signaling pathways. A thorough understanding of these mechanisms is essential for clarifying the physiological and pathophysiological roles of CaSR in various cellular processes
